Theoretical and experimental analysis of the cyclization pathway from GGPP to 2
Vinigrol Tricyclic
Scaffold Biosynthesis Employs an
Atypical Terpene Cyclase and a Multipotent Cyclization Cascade. Kento Tsukada, et al. J Am Chem Soc. 2025 Nov 27;147(49). PMC12703729, F7

Theoretical and experimental analysis of the cyclization pathway from GGPP to 2. (A) Cyclization pathway from GGPP to PD revealed by RBT analysis. (B) Summary of the deuterium labeling experiments
